MNXR152921: (S)-alpha-hydroxyglutarate dehydrogenase

Reaction: NADH + 2-oxoglutarate + H(+) = (S)-2-hydroxyglutarate + NAD(+)
Mass and charge balanced.
Compounds:
- NADH (MNXM10; chebi:57945), C21H27N7O14P2, charge -2, SMILES NC(=O)C1=CN([C@@H]2O[C@H](COP(=O)([O-])OP(=O)([O-])OC[C@H]3O[C@@H](N4C=NC5=C4N=CN=C5N)[C@H](O)[C@@H]3O)[C@@H](O)[C@H]2O)C=CC1
- 2-oxoglutarate (MNXM1368744; chebi:16810), C5H4O5, charge -2, SMILES O=C([O-])CCC(=O)C(=O)[O-]
- H(+) (MNXM1; mnx:PROTON), H, charge 1, SMILES [H+]
- (S)-2-hydroxyglutarate (MNXM733231; chebi:16782), C5H6O5, charge -2, SMILES O=C([O-])CC[C@H](O)C(=O)[O-]
- NAD(+) (MNXM8; chebi:57540), C21H26N7O14P2, charge -1, SMILES NC(=O)C1=CC=C[N+]([C@@H]2O[C@H](COP(=O)([O-])OP(=O)([O-])OC[C@H]3O[C@@H](N4C=NC5=C4N=CN=C5N)[C@H](O)[C@@H]3O)[C@@H](O)[C@H]2O)=C1
EC numbers: 1.1.1.272 (D-2-hydroxyacid dehydrogenase (NADP(+))); 1.1.1.399 (2-oxoglutarate reductase); 1.1.1.95 (phosphoglycerate dehydrogenase); 1.1.1.M7

The same reaction in each source database:
- BiGG AHGDx ((S)-alpha-hydroxyglutarate dehydrogenase): 2-Oxoglutarate + H+ + Nicotinamide adenine dinucleotide - reduced = Nicotinamide adenine dinucleotide + (S)-2-Hydroxyglutarate
- MetaCyc RXN-16701: (S)-2-hydroxyglutarate + NAD+ <=> 2-oxoglutarate + NADH + H+
- Rhea 57172: (S)-2-hydroxyglutarate + NAD(+) = 2-oxoglutarate + NADH + H(+)
- SABIO-RK 9820: NAD+ + (S)-2-Hydroxyglutarate = NADH + H+ + 2-Oxoglutarate
- ModelSEED rxn10432 (R08198; (S)-alpha-hydroxyglutarate dehydrogenase): NAD + (S)-2-Hydroxyglutarate = NADH + 2-Oxoglutarate + H+
